Enzyme: CDC42BPB (CDC42 binding protein kinase beta)
Species: Homo sapiens
Database: iPTMnet

Substrates (phosphorylation sites) (4):
- MSN (moesin): T558 (neXtProt); T558 (SIGNOR); PMID 10947843
- PPP1R12A (protein phosphatase 1 regulatory subunit 12A): S852 (neXtProt); PMID 10947843, 21457715
- ADD1 (adducin 1): T445 (neXtProt); PMID 10947843
- MYL9 (myosin light chain 9): S20 (neXtProt); PMID 10947843, 21457715
